# Digitalin
KEGG compound C08862
Also called: Gitoxigenin 3-O-glucosyldigitaloside

[Properties]
* Formula: C36H56O14
* Exact mass: 712.3670
* Mol weight: 712.82

[Classification]
* Lipids > ST  Sterol lipids > ST01 Sterols > ST0112 Cardanolides and derivatives
* Phytochemical compounds > Terpenoids > Steroids > Cardanolide
* Glycosides > O-glycosides > Cardiac glycosides

[Cross-references]
* CAS: 752-61-4
* PubChem: 11055
* LIPIDMAPS: LMST01120015
* KNApSAcK: C00003616
* NIKKAJI: J108.035K
